MNXR158309: HMR 0317

Reaction: H(+) (MNXM1) [side 1] + ADP (MNXM40333) [side 1] + docosanoate (MNXM7102) [side 2] + phosphate (MNXM9) [side 1] = ATP (MNXM3) [side 1] + docosanoate (MNXM7102) [side 1] + H2O (WATER) [side 1]
Mass and charge balanced. Transport between compartments.
Compounds:
- H(+) (MNXM1; mnx:PROTON), H, charge 1, SMILES [H+]
- ADP (MNXM40333; chebi:456216), C10H12N5O10P2, charge -3, SMILES NC1=NC=NC2=C1N=CN2[C@@H]1O[C@H](COP(=O)([O-])OP(=O)([O-])[O-])[C@@H](O)[C@H]1O
- docosanoate (MNXM7102; chebi:23858), C22H43O2, charge -1, SMILES CCCCCCCCCCCCCCCCCCCCCC(=O)[O-]
- phosphate (MNXM9; chebi:43474), HO4P, charge -2, SMILES [H]OP(=O)([O-])[O-]
- ATP (MNXM3; chebi:30616), C10H12N5O13P3, charge -4, SMILES NC1=NC=NC2=C1N=CN2[C@@H]1O[C@H](COP(=O)([O-])OP(=O)([O-])OP(=O)([O-])[O-])[C@@H](O)[C@H]1O
- H2O (WATER; mnx:WATER), H2O, charge 0, SMILES [H]O[H]

The same reaction in each source database:
- BiGG HMR_0317 (HMR 0317): ADP C10H12N5O10P2 [cytosol] + H+ [cytosol] + Phosphate [cytosol] + Behenate, Docosanoate [extracellular] = ATP C10H12N5O13P3 [cytosol] + H2O H2O [cytosol] + Behenate, Docosanoate [cytosol]
- VMH HMR_0317: Water [cytosol] + ATP [cytosol] + Behenic acid [cytosol] => h [cytosol] + ADP [cytosol] + hydrogenphosphate [cytosol] + Behenic acid [extracellular]
